# HNRNPA1
Type: protein
Organism: Homo sapiens
Identifier: P09651
Protein name: Heterogeneous nuclear ribonucleoprotein A1

Curated causal relations that act on it:
1. UBQLN2 (Ubiquilin-2) stabilizes HNRNPA1 by binding.
  Evidence (PMID 25616961): Confirmation of binding of recombinant full-length hnRNPA1 and hnRNPU proteins with ubiquilin-2 by GST-pull-down assays Additionally, our evidence that ubiquilin-2 is in- volved in stabilizing hnRNPA1 protein
2. RPS6KB2 (Ribosomal protein S6 kinase beta-2) up-regulates the activity of HNRNPA1 by phosphorylation at Ser6 (sPKEPEQL).
  Evidence (PMID 25324306; Homo sapiens): Here, we show that S6K2 binds and phosphorylates hnRNPA1 on novel Ser4/6 sites, increasing its association with BCL-XL and XIAP mRNAs to promote their nuclear export.
3. TARDBP (TAR DNA-binding protein 43) up-regulates HNRNPA1 by post transcriptional regulation.
  Evidence (PMID 33163270; Homo sapiens; in ALS TDP-43 induces alternative splicing of HNTNPA1 which increases its pathogenic aggregation.): TDP-43 regulates the alternative splicing of hnRNP A1 to yield an aggregation-prone variant in amyotrophic lateral sclerosis
4. TNPO1 (Transportin-1) up-regulates the activity of HNRNPA1 by relocalization.
  Evidence (PMID 29970603): TNPO1 only mediates the nuclear import of a subset of proteins. Among TNPO1 cargos, the most extensively characterized is the RNA binding protein heterogeneous nuclear ribonucleoprotein 1 (hnRNPA1) (27), which functions in several processes including mRNA biogenesis and promotion of transcription factor activity (28–30). NPC protein NUP153 is also a target for TNPO1-mediated nuclear import
5. MYC (Myc proto-oncogene protein) increases the expression of HNRNPA1 by transcriptional regulation.
  Evidence (PMID 20010808; Homo sapiens): We also demonstrate that the oncogenic transcription factor c-Myc upregulates transcription of PTB, hnRNPA1 and hnRNPA2,
6. AKT (protein family: AKT1, AKT2, AKT3) down-regulates HNRNPA1 by phosphorylation at Ser199 (SQRGRSGsGNFGGGR).
  Evidence (PMID 18562319; Homo sapiens): Our data also suggest that akt negatively regulates hnrnp a1-mediated ires activity via phosphorylation at ser199.
7. AKT1 (RAC-alpha serine/threonine-protein kinase) down-regulates HNRNPA1 by phosphorylation at Ser199 (SQRGRSGsGNFGGGR).
  Evidence (PMID 18562319; Homo sapiens): Our data also suggest that akt negatively regulates hnrnp a1-mediated ires activity via phosphorylation at ser199.
8. PRKCA (Protein kinase C alpha type) down-regulates HNRNPA1 by phosphorylation at Ser95 (RAVSREDsQRPGAHL).
  Evidence (PMID 7727389; Homo sapiens): A survey of seven protein kinases showed that a1 was heavily phosphorylated by protein kinase c (pkc) and also was phosphorylated by casein kinase iiamino acid sequencing revealed that these sites were ser95, ser192, and ser199;phosphorylation at ser192 was more abundant than at ser95 and ser199. Phosphorylation by pkc inhibited the strand annealing activity of a1.
9. D-glucitol (small molecule) down-regulates the activity of HNRNPA1 by relocalization (indirect).
  Evidence (PMID 33172210; Homo sapiens, motoneuron): We found that osmotic stress robustly induced nuclear loss of TDP-43, SPFQ, FUS, hnRNPA1 and hnRNPK, with characteristic changes in nucleocytoplasmic localisation in an RBP-dependent manne
10. Osmotic_stress (stimulus) down-regulates the activity of HNRNPA1 by relocalization (indirect).
  Evidence (PMID 33172210; Homo sapiens, motoneuron): We found that osmotic stress robustly induced nuclear loss of TDP-43, SPFQ, FUS, hnRNPA1 and hnRNPK, with characteristic changes in nucleocytoplasmic localisation in an RBP-dependent manne